Reactions with no subsystem in an organism that the file does not name (part 8 of 8)
Subsystem of OptFlux repository model EctoGEM-1.0, a genome-scale metabolic model of an organism that the file does not name. It holds 1866 reactions.

- metacyc:Reduced-flavodoxins + metacyc:UTP → metacyc:DUTP + metacyc:Oxidized-flavodoxins + metacyc:WATER in the cell. metacyc:RXN0-724, no gene assigned.
- metacyc:Reduced-flavodoxins + metacyc:GTP → metacyc:DGTP + metacyc:Oxidized-flavodoxins + metacyc:WATER in the cell. metacyc:RXN0-746, no gene assigned.
- metacyc:Reduced-flavodoxins + metacyc:ATP → metacyc:DATP + metacyc:WATER + metacyc:Oxidized-flavodoxins in the cell. metacyc:RXN0-745, no gene assigned.
- metacyc:Reduced-Flavoproteins + metacyc:19-HYDROXYTESTOSTERONE + metacyc:OXYGEN-MOLECULE → metacyc:Oxidized-Flavoproteins + 2 metacyc:WATER + metacyc:19-OXO-TESTOSTERONE in the cell. metacyc:RXN66-348, no gene assigned.
- metacyc:Reduced-Flavoproteins + metacyc:19-OXO-TESTOSTERONE + metacyc:OXYGEN-MOLECULE → metacyc:Oxidized-Flavoproteins + metacyc:CPD-352 + metacyc:WATER + metacyc:FORMATE in the cell. metacyc:RXN66-349, no gene assigned.
- metacyc:TYR + 0.5 metacyc:OXYGEN-MOLECULE → metacyc:L-DIHYDROXY-PHENYLALANINE in the cell. metacyc:RXN-5861, no gene assigned.
- metacyc:L-DIHYDROXY-PHENYLALANINE + 0.5 metacyc:OXYGEN-MOLECULE → metacyc:DOPAQUINONE + metacyc:WATER in the cell. metacyc:RXN-13061, no gene assigned.
- metacyc:CPD-8652 + metacyc:DOPAQUINONE → metacyc:L-DOPACHROME + metacyc:L-DIHYDROXY-PHENYLALANINE in the cell. metacyc:RXN-11369, no gene assigned.
- metacyc:DOPAQUINONE → metacyc:CPD-8652 + metacyc:PROTON in the cell. metacyc:RXN-8483, no gene assigned.
- metacyc:Reduced-Flavoproteins + metacyc:OXYGEN-MOLECULE + metacyc:N-ACETYL-5-METHOXY-TRYPTAMINE → metacyc:Oxidized-Flavoproteins + metacyc:WATER + metacyc:CPD-12014 in the cell. metacyc:RXN-11056, no gene assigned.
- metacyc:Reduced-Flavoproteins + metacyc:OXYGEN-MOLECULE + metacyc:N-ACETYL-5-METHOXY-TRYPTAMINE → metacyc:N-ACETYL-SEROTONIN + metacyc:Oxidized-Flavoproteins + metacyc:WATER + metacyc:FORMALDEHYDE in the cell. metacyc:RXN-11057, no gene assigned.
- metacyc:TYR + metacyc:OXYGEN-MOLECULE → metacyc:WATER + metacyc:DOPAQUINONE in the cell. metacyc:MONOPHENOL-MONOOXYGENASE-RXN, no gene assigned.
- metacyc:Reduced-Flavoproteins + metacyc:NICOTINE + metacyc:OXYGEN-MOLECULE → metacyc:WATER + metacyc:Oxidized-Flavoproteins + metacyc:CPD-3187 in the cell. metacyc:RXN66-146, no gene assigned.
- metacyc:CYS + metacyc:OXYGEN-MOLECULE → metacyc:PROTON + metacyc:3-SULFINOALANINE in the cell. metacyc:CYSTEINE-DIOXYGENASE-RXN, no gene assigned.
- metacyc:Reduced-Flavoproteins + metacyc:OXYGEN-MOLECULE + metacyc:CPD-2742 → metacyc:CPD-2750 + metacyc:Oxidized-Flavoproteins + metacyc:WATER in the cell. metacyc:RXN66-161, no gene assigned.
- metacyc:Saturated-Fatty-Acyl-CoA + metacyc:OXYGEN-MOLECULE → metacyc:HYDROGEN-PEROXIDE + metacyc:TRANS-D2-ENOYL-COA in the cell. metacyc:RXN-11026, no gene assigned.
- metacyc:L-ASPARTATE + metacyc:OXYGEN-MOLECULE → metacyc:PROTON + metacyc:HYDROGEN-PEROXIDE + metacyc:IMINOASPARTATE in the cell. metacyc:L-ASPARTATE-OXID-RXN, no gene assigned.
- metacyc:Reduced-Flavoproteins + metacyc:OXYGEN-MOLECULE + metacyc:CPD-2742 → metacyc:CPD-2751 + metacyc:Oxidized-Flavoproteins + metacyc:WATER in the cell. metacyc:RXN66-163, no gene assigned.
- metacyc:OXYGEN-MOLECULE + metacyc:CPD-11521 → metacyc:HYDROGEN-PEROXIDE + metacyc:CPD-11522 in the cell. metacyc:RXN-10706, no gene assigned.
- metacyc:OXYGEN-MOLECULE + metacyc:12-BIS4-HYDROXY-3-METHOXYPHENYLETHYLE ⇌ 2 metacyc:VANILLIN in the cell. metacyc:LIGNOSTILBENE-ALPHA-BETA-DIOXYGENASE-RXN, no gene assigned.
- metacyc:OXYGEN-MOLECULE + metacyc:CPD-11525 → metacyc:HYDROGEN-PEROXIDE + metacyc:CPD-11526 in the cell. metacyc:RXN-10707, no gene assigned.
- metacyc:ARG + metacyc:OXYGEN-MOLECULE → metacyc:CARBON-DIOXIDE + metacyc:4-GUANIDO-BUTYRAMIDE + metacyc:WATER in the cell. metacyc:ARGININE-2-MONOOXYGENASE-RXN, no gene assigned.
- 2 metacyc:CPD-8098 + metacyc:OXYGEN-MOLECULE → 2 metacyc:WATER + 2 metacyc:CPD-8094 in the cell. metacyc:RXN-8332, no gene assigned.
- metacyc:Reduced-Flavoproteins + metacyc:OXYGEN-MOLECULE + metacyc:CPD-2742 → metacyc:WATER + metacyc:Oxidized-Flavoproteins + metacyc:CPD-3188 in the cell. metacyc:RXN66-169, no gene assigned.
- metacyc:PYRIDOXINE-5P + metacyc:OXYGEN-MOLECULE → metacyc:PYRIDOXAL_PHOSPHATE + metacyc:HYDROGEN-PEROXIDE in the cell. metacyc:PNPOXI-RXN, no gene assigned.
- metacyc:CPD-4081 → metacyc:CPD-4101 in the cell. metacyc:RXN-4161, no gene assigned.
- metacyc:CPD-4101 + metacyc:S-ADENOSYLMETHIONINE → metacyc:ADENOSYL-HOMO-CYS + metacyc:CPD-4124 + metacyc:PROTON in the cell. metacyc:2.1.1.143-RXN, no gene assigned.
- metacyc:CPD-13907 → metacyc:PROTON + metacyc:CPD-334 in the cell. metacyc:RXN-12861, no gene assigned.
- metacyc:CPD-334 → metacyc:CPD-13913 in the cell. metacyc:RXN-12870, no gene assigned.
- metacyc:HCN + metacyc:S2O3 → metacyc:HSCN + 2 metacyc:PROTON + metacyc:SO3 in the cell. metacyc:THIOSULFATE-SULFURTRANSFERASE-RXN, no gene assigned.
- metacyc:CPD-4125 → metacyc:CPD-4126 + 2 metacyc:PROTON in the cell. metacyc:RXN-4209, no gene assigned.
- metacyc:CPD-2961 → metacyc:2-KETO-3-DEOXY-6-P-GLUCONATE + metacyc:WATER in the cell. metacyc:PGLUCONDEHYDRAT-RXN, no gene assigned.
- metacyc:2-KETO-3-DEOXY-6-P-GLUCONATE → metacyc:GAP + metacyc:PYRUVATE in the cell. metacyc:KDPGALDOL-RXN, no gene assigned.
- metacyc:Primary-Alcohols + 2 metacyc:Cytochromes-CL-Ox ⇌ metacyc:Aldehydes + 2 metacyc:Cytochromes-CL-Red in the cell. metacyc:RXN-11332, no gene assigned.
- metacyc:Oxidized-Azurins + metacyc:Primary-Alcohols ⇌ metacyc:Aldehydes + metacyc:Reduced-Azurins in the cell. metacyc:RXN-11335, no gene assigned.
- 2 metacyc:GTP → 2 metacyc:PPI + metacyc:C-DI-GMP in the cell. metacyc:RXN0-5359, no gene assigned.
- metacyc:GTP + metacyc:CPD-12377 → metacyc:PROTON + metacyc:CPD-12366 in the cell. metacyc:RXN-11409, no gene assigned.
- metacyc:CADAVERINE + metacyc:S-ADENOSYLMETHIONINAMINE → metacyc:CPD0-1065 + metacyc:PROTON + metacyc:5-METHYLTHIOADENOSINE in the cell. metacyc:RXN0-5217, no gene assigned.
- metacyc:4-PRENYLPHLORISOBUTYROPHENONE + metacyc:CPD-4211 → metacyc:PPI + metacyc:CPD-7107 in the cell. metacyc:RXN-7813, no gene assigned.
- metacyc:Long-Chain-Acyl-CoAs + metacyc:CPD-13612 → metacyc:CPD3DJ-82 + metacyc:PROTON + metacyc:CO-A in the cell. metacyc:RXN3DJ-118, no gene assigned.
- metacyc:CPD0-1108 ⇌ metacyc:RIBOSE in the cell. metacyc:RXN0-5305, no gene assigned.
- metacyc:Amino-Acids-20 + metacyc:LEUKOTRIENE-C4 → metacyc:5-L-GLUTAMYL-L-AMINO-ACID + metacyc:CPD66-21 in the cell. metacyc:RXN66-336, no gene assigned.
- metacyc:TDP + metacyc:ATP → metacyc:ADP + metacyc:TTP in the cell. metacyc:DTDPKIN-RXN, no gene assigned.
- metacyc:CITRATE-LYASE + metacyc:CIT → metacyc:Citrate-Lyase-Citryl-Forms + metacyc:ACET in the cell. metacyc:CITTRANS-RXN, no gene assigned.
- metacyc:Citrate-Lyase-Citryl-Forms → metacyc:CITRATE-LYASE + metacyc:OXALACETIC_ACID in the cell. metacyc:CITRYLY-RXN, no gene assigned.
- metacyc:ACETYLSERINE + metacyc:CPD-678 → metacyc:L-SELENOCYSTEINE + 2 metacyc:PROTON + metacyc:ACET in the cell. metacyc:RXN-12726, no gene assigned.
- metacyc:CYS + metacyc:O-SUCCINYL-L-HOMOSERINE → metacyc:SUC + metacyc:PROTON + metacyc:L-CYSTATHIONINE in the cell. metacyc:O-SUCCHOMOSERLYASE-RXN, no gene assigned.
- metacyc:CYS + metacyc:L-Cysteine-Desulfurases → metacyc:Persulfurated-L-cysteine-desulfurases + metacyc:L-ALPHA-ALANINE in the cell. metacyc:RXN0-308, no gene assigned.
- metacyc:Sulfur-Acceptors + metacyc:Persulfurated-L-cysteine-desulfurases ⇌ metacyc:L-Cysteine-Desulfurases + metacyc:Sulfurated-Sulfur-Acceptors in the cell. metacyc:RXN-12587, no gene assigned.
- metacyc:Sulfurated-Sulfur-Acceptors + 2 metacyc:S-ADENOSYLMETHIONINE + metacyc:DETHIOBIOTIN → metacyc:Unsulfurated-Sulfur-Acceptors + 2 metacyc:CH33ADO + metacyc:BIOTIN + metacyc:PROTON + 2 metacyc:MET in the cell. metacyc:2.8.1.6-RXN, no gene assigned.
- metacyc:Persulfurated-L-cysteine-desulfurases + metacyc:Carboxyadenylated-MPT-synthases → metacyc:AMP + metacyc:L-Cysteine-Desulfurases + metacyc:Thiocarboxylated-MPT-synthases in the cell. metacyc:RXN-12473, no gene assigned.
- metacyc:ThiI-L-cysteine + metacyc:CYS → metacyc:ThiI-S-sulfanylcysteine + metacyc:L-ALPHA-ALANINE in the cell. metacyc:RXN-9787, no gene assigned.
- metacyc:GUANOSINE DIPHOSPHATE FUCOSE + metacyc:Xyloglucans-Galactose-23 → metacyc:GDP + metacyc:XLFG-Xyloglucans + metacyc:PROTON in the cell. metacyc:RXN-9463, no gene assigned.
- metacyc:ATP + metacyc:CHOLINE → metacyc:ADP + metacyc:PHOSPHORYL-CHOLINE + metacyc:PROTON in the cell. metacyc:CHOLINE-KINASE-RXN, no gene assigned.
- metacyc:EPISTEROL → metacyc:CPD-700 + 2 metacyc:PROTON in the cell. metacyc:RXN-706, no gene assigned.
- metacyc:UDP-N-ACETYL-D-GLUCOSAMINE + metacyc:DOLICHOLP → metacyc:CPD-190 + metacyc:UMP in the cell. metacyc:2.7.8.15-RXN, no gene assigned.
- metacyc:UDP-N-ACETYL-D-GLUCOSAMINE + metacyc:CPD-190 → metacyc:NN-DIACETYLCHITOBIOSYLDIPHOSPHODOLICHO + metacyc:PROTON + metacyc:UDP in the cell. metacyc:2.4.1.141-RXN, no gene assigned.
- metacyc:NN-DIACETYLCHITOBIOSYLDIPHOSPHODOLICHO + metacyc:GDP-MANNOSE → metacyc:ALPHA-D-MANNOSYLCHITOBIO + metacyc:PROTON + metacyc:GDP in the cell. metacyc:2.4.1.142-RXN, no gene assigned.
- metacyc:ALPHA-D-MANNOSYLCHITOBIO + metacyc:GDP-MANNOSE → metacyc:GDP + metacyc:CPD-5161 + metacyc:PROTON in the cell. metacyc:RXN-5462, no gene assigned.
- metacyc:GDP-MANNOSE + metacyc:CPD-5161 → metacyc:GDP + metacyc:CPD-5162 + metacyc:PROTON in the cell. metacyc:RXN-5463, no gene assigned.
- 2 metacyc:GDP-MANNOSE + metacyc:CPD-5162 → 2 metacyc:GDP + metacyc:CPD-5164 + 2 metacyc:PROTON in the cell. metacyc:RXN-5464, no gene assigned.
- metacyc:CPD-171 + metacyc:CPD-5164 → metacyc:PROTON + metacyc:DOLICHOLP + metacyc:CPD-5165 in the cell. metacyc:RXN-5466, no gene assigned.
- metacyc:GDP-MANNOSE + metacyc:DOLICHOLP → metacyc:GDP + metacyc:CPD-171 in the cell. metacyc:2.4.1.83-RXN, no gene assigned.
- metacyc:CPD-171 + metacyc:CPD-5165 → metacyc:PROTON + metacyc:DOLICHOLP + metacyc:CPD-5166 in the cell. metacyc:RXN-5467, no gene assigned.
- metacyc:CPD-171 + metacyc:CPD-5166 → metacyc:PROTON + metacyc:DOLICHOLP + metacyc:CPD-5167 in the cell. metacyc:RXN-5468, no gene assigned.
- metacyc:CPD-171 + metacyc:CPD-5167 → metacyc:CPD-5168 + metacyc:DOLICHOLP + metacyc:PROTON in the cell. metacyc:RXN-5469, no gene assigned.
- metacyc:CPD-166 + metacyc:CPD-5168 → metacyc:CPD-5169 + metacyc:DOLICHOLP + metacyc:PROTON in the cell. metacyc:RXN-5470, no gene assigned.
- metacyc:CPD-166 + metacyc:CPD-5169 → metacyc:CPD-5170 + metacyc:DOLICHOLP + metacyc:PROTON in the cell. metacyc:RXN-5471, no gene assigned.
- metacyc:CPD-166 + metacyc:CPD-5170 → metacyc:PROTON + metacyc:DOLICHOLP + metacyc:OLIGOSACCHARIDE-DIPHOSPHODOLICHOL in the cell. metacyc:RXN-5472, no gene assigned.
- metacyc:GlcA-Gal-Gal-Xyl-Proteins + metacyc:UDP-N-ACETYL-D-GLUCOSAMINE → metacyc:UDP + metacyc:GlcNAc-GlcA-Gal-Gal-Xyl-Protein + metacyc:PROTON in the cell. metacyc:2.4.1.223-RXN, no gene assigned.
- metacyc:PHENYL-PYRUVATE → metacyc:ENOL-PHENYLPYRUVATE in the cell. metacyc:PHENYLPYRUVATE-TAUTOMERASE-RXN, no gene assigned.
- metacyc:CDP + metacyc:ATP → metacyc:ADP + metacyc:CTP in the cell. metacyc:CDPKIN-RXN, no gene assigned.
- metacyc:Reduced-NrdH-Proteins + metacyc:CDP → metacyc:Oxidized-NrdH-Proteins + metacyc:DCDP + metacyc:WATER in the cell. metacyc:RIBONUCLEOSIDE-DIP-REDUCTII-RXN, no gene assigned.
- metacyc:245-DNOL → metacyc:CL- + metacyc:25-DICHLOROPHENOL + 2 metacyc:PROTON in the cell. metacyc:LINBBSPON-RXN, no gene assigned.
- metacyc:DPG → metacyc:23-DIPHOSPHOGLYCERATE + metacyc:PROTON in the cell. metacyc:BISPHOSPHOGLYCERATE-MUTASE-RXN, no gene assigned.
- metacyc:GLN + metacyc:CPD-14437 → metacyc:GLT + metacyc:CPD-14436 in the cell. metacyc:RXN-13456, no gene assigned.
- metacyc:MPBQ + metacyc:S-ADENOSYLMETHIONINE → metacyc:DMPBQ + metacyc:PROTON + metacyc:ADENOSYL-HOMO-CYS in the cell. metacyc:RXN-2542, no gene assigned.
- metacyc:DMPBQ → metacyc:GAMA-TOCOPHEROL in the cell. metacyc:RXN-2543, no gene assigned.
- metacyc:S-ADENOSYLMETHIONINE + metacyc:GAMA-TOCOPHEROL → metacyc:ADENOSYL-HOMO-CYS + metacyc:PROTON + metacyc:ALPHA-TOCOPHEROL in the cell. metacyc:TOCOPHEROL-O-METHYLTRANSFERASE-RXN, no gene assigned.
- metacyc:MPBQ → metacyc:DELTA-TOCOPHEROL in the cell. metacyc:RXN-2561, no gene assigned.
- metacyc:S-ADENOSYLMETHIONINE + metacyc:DELTA-TOCOPHEROL → metacyc:ADENOSYL-HOMO-CYS + metacyc:PROTON + metacyc:BETA-TOCOPHEROL in the cell. metacyc:RXN-2562, no gene assigned.
- metacyc:L-methionyl-tRNAfmet + metacyc:10-FORMYL-THF → metacyc:N-formyl-L-methionyl-tRNAfmet + metacyc:THF in the cell. metacyc:METHIONYL-TRNA-FORMYLTRANSFERASE-RXN, no gene assigned.
- metacyc:CPD-177 + metacyc:ATP → metacyc:1-PHOSPHATIDYL-1D-MYO-INOSITOL-35-BISPH + metacyc:PROTON + metacyc:ADP in the cell. metacyc:2.7.1.150-RXN, no gene assigned.
- metacyc:CPD-6121 → metacyc:CPD-6123 + metacyc:WATER in the cell. metacyc:RXN-6424, no gene assigned.
- metacyc:CPD-6123 → metacyc:PROTON + metacyc:CPD-6122 in the cell. metacyc:RXN-6425, no gene assigned.
- metacyc:Dermatan-NacGal + metacyc:PAPS → metacyc:Dermatan-NAcGal-4-sulfates + metacyc:3-5-ADP + metacyc:PROTON in the cell. metacyc:RXN-11555, no gene assigned.
- metacyc:LIOTHYRONINE + metacyc:PAPS → metacyc:PROTON + metacyc:3-5-ADP + metacyc:CPD-11408 in the cell. metacyc:RXN-10615, no gene assigned.
- metacyc:DOPAMINE + metacyc:PAPS → metacyc:PROTON + metacyc:3-5-ADP + metacyc:CPD-7649 in the cell. metacyc:RXN6666-9, no gene assigned.
- metacyc:SEROTONIN + metacyc:PAPS → metacyc:PROTON + metacyc:CPD-11665 + metacyc:3-5-ADP in the cell. metacyc:RXN-10777, no gene assigned.
- metacyc:ATP + metacyc:MPT-Synthases → metacyc:PPI + metacyc:Carboxyadenylated-MPT-synthases in the cell. metacyc:RXN-11361, no gene assigned.
- 2 metacyc:BCCP-biotin-monomers → metacyc:BCCP-dimers in the cell. metacyc:RXN-7101, no gene assigned.
- metacyc:UDP-GLUCOSE ⇌ metacyc:CPD-14553 in the cell. metacyc:UDPGLUCEPIM-RXN, no gene assigned.
- metacyc:UDP-GLUCOSE + metacyc:GALACTOSE-1P ⇌ metacyc:GLC-1-P + metacyc:CPD-14553 in the cell. metacyc:GALACTURIDYLYLTRANS-RXN, no gene assigned.
- 2 metacyc:FARNESYL-PP → metacyc:PPI + metacyc:CPD-465 in the cell. metacyc:RXN-12263, no gene assigned.
- metacyc:COB-I-ALAMIN + metacyc:ATP → metacyc:ADENOSYLCOBALAMIN + metacyc:P3I in the cell. metacyc:COBALADENOSYLTRANS-RXN, no gene assigned.
- metacyc:ATP → metacyc:CAMP + metacyc:PPI in the cell. metacyc:ADENYLATECYC-RXN, no gene assigned.
- metacyc:CPD-1108 + metacyc:ATP → metacyc:PHOSPHATIDYL-MYO-INOSITOL-45-BISPHOSPHA + metacyc:PROTON + metacyc:ADP in the cell. metacyc:2.7.1.68-RXN, no gene assigned.
- metacyc:CPD-1108 + metacyc:ATP → metacyc:1-PHOSPHATIDYL-1D-MYO-INOSITOL-34-BISPH + metacyc:PROTON + metacyc:ADP in the cell. metacyc:2.7.1.154-RXN, no gene assigned.
- metacyc:L-1-phosphatidyl-inositols + metacyc:ATP → metacyc:CPD-1108 + metacyc:PROTON + metacyc:ADP in the cell. metacyc:1-PHOSPHATIDYLINOSITOL-KINASE-RXN, no gene assigned.
- metacyc:THZ + metacyc:ATP → metacyc:THZ-P + metacyc:ADP + metacyc:PROTON in the cell. metacyc:THIAZOLSYN3-RXN, no gene assigned.
- metacyc:ATP + metacyc:DIHYDROXYACETONE → metacyc:ADP + metacyc:PROTON + metacyc:DIHYDROXY-ACETONE-PHOSPHATE in the cell. metacyc:GLYCERONE-KINASE-RXN, no gene assigned.
- metacyc:ATP + metacyc:INOSITOL-1-4-5-TRISPHOSPHATE → metacyc:ADP + metacyc:PROTON + metacyc:CPD-506 in the cell. metacyc:2.7.1.127-RXN, no gene assigned.
- metacyc:ATP + metacyc:AMINO-HYDROXYMETHYL-METHYL-PYR-P → metacyc:ADP + metacyc:AMINO-HYDROXYMETHYL-METHYLPYRIMIDINE-PP in the cell. metacyc:PYRIMSYN3-RXN, no gene assigned.
- metacyc:ATP + metacyc:CPD-178 → metacyc:ADP + metacyc:PROTON + metacyc:CPD-1107 in the cell. metacyc:2.7.1.134-RXN, no gene assigned.
- metacyc:ATP + metacyc:CPD-1107 → metacyc:ADP + metacyc:MI-HEXAKISPHOSPHATE + metacyc:PROTON in the cell. metacyc:RXN-7163, no gene assigned.
- metacyc:L-FUCOSE + metacyc:ATP → metacyc:ADP + metacyc:CPD-488 + metacyc:PROTON in the cell. metacyc:FUCOKINASE-RXN, no gene assigned.
- metacyc:Menaquinones + metacyc:DI-H-OROTATE → metacyc:OROTATE + metacyc:Menaquinols in the cell. metacyc:RXN0-6554, no gene assigned.
- 2 metacyc:GERANYLGERANYL-PP → metacyc:PPI + metacyc:CPD-464 in the cell. metacyc:2.5.1.32-RXN, no gene assigned.
- metacyc:CPD-464 → metacyc:CPD-12321 + metacyc:PPI in the cell. metacyc:RXNARA-8002, no gene assigned.
- metacyc:SN-GLYCEROL-1-PHOSPHATE + metacyc:GERANYLGERANYL-PP → metacyc:SN-GERANYLGERANYLGLYCERYL-1-PHOSPHATE + metacyc:PPI in the cell. metacyc:2.5.1.41-RXN, no gene assigned.
- metacyc:GDP-MANNOSE ⇌ metacyc:GDP-L-GALACTOSE in the cell. metacyc:RXN-1882, no gene assigned.
- metacyc:CPD-7078 ⇌ metacyc:GDP-L-GALACTOSE in the cell. metacyc:RXN-7772, no gene assigned.
- metacyc:GDP-MANNOSE ⇌ metacyc:CPD-7078 in the cell. metacyc:RXN-7771, no gene assigned.
- metacyc:GDP-MANNOSE → metacyc:GDP-4-DEHYDRO-6-DEOXY-D-MANNOSE + metacyc:WATER in the cell. metacyc:GDPMANDEHYDRA-RXN, no gene assigned.
- metacyc:ALPHA-GLC-6-P ⇌ metacyc:GLC-6-P in the cell. metacyc:GLUCOSE-6-PHOSPHATE-1-EPIMERASE-RXN, no gene assigned.
- metacyc:ALPHA-GLC-6-P + metacyc:GDP-D-GLUCOSE → metacyc:GDP + metacyc:PROTON + metacyc:TREHALOSE-6P in the cell. metacyc:2.4.1.36-RXN, no gene assigned.
- metacyc:APIGENIN → metacyc:PROTON + metacyc:Naringenin in the cell. metacyc:APIGNAR-RXN, no gene assigned.
- metacyc:GERANIAL ⇌ metacyc:CPD-9762 in the cell. metacyc:RXN-9193, no gene assigned.
- metacyc:4-hydroxybenzoate + metacyc:OCTAPRENYL-DIPHOSPHATE → metacyc:3-OCTAPRENYL-4-HYDROXYBENZOATE + metacyc:PPI in the cell. metacyc:4OHBENZOATE-OCTAPRENYLTRANSFER-RXN, no gene assigned.
- metacyc:D-glucose-6-phosphate → metacyc:1-L-MYO-INOSITOL-1-P in the cell. metacyc:MYO-INOSITOL-1-PHOSPHATE-SYNTHASE-RXN, no gene assigned.
- metacyc:SECOLOGANIN-CPD + metacyc:TRYPTAMINE → metacyc:WATER + metacyc:STRICTOSIDINE in the cell. metacyc:STRICTOSIDINE-SYNTHASE-RXN, no gene assigned.
- metacyc:DIOH-ISOVALERATE → metacyc:WATER + metacyc:2-KETO-ISOVALERATE in the cell. metacyc:DIHYDROXYISOVALDEHYDRAT-RXN, no gene assigned.
- metacyc:N-ACETYL-D-GLUCOSAMINE-1-P ⇌ metacyc:N-ACETYL-D-GLUCOSAMINE-6-P in the cell. metacyc:PHOSACETYLGLUCOSAMINEMUT-RXN, no gene assigned.
- metacyc:4-hydroxybenzoate + metacyc:ALL-TRANS-HEXAPRENYL-DIPHOSPHATE → metacyc:3-HEXAPRENYL-4-HYDROXYBENZOATE + metacyc:PPI in the cell. metacyc:RXN-9003, no gene assigned.
- metacyc:Double-Stranded-DNAs ⇌ metacyc:5-phosphodinucleotides + metacyc:5-phosphooligonucleotides in the cell. metacyc:3.1.21.1-RXN, no gene assigned.
- metacyc:3-Isopropenyl-4H-hexano-lactones → metacyc:3-Isopropenyl-6-oxoheptanoates in the cell. metacyc:RXN-9955, no gene assigned.
- metacyc:RNASE-II-DEGRADATION-SUBSTRATE-MRNA → metacyc:Nucleoside-Monophosphates in the cell. metacyc:3.1.13.1-RXN, no gene assigned.
- metacyc:RNASE-III-MRNA-PROCESSING-SUBSTRATE → metacyc:RNASE-III-PROCESSING-PRODUCT-MRNA + 2 metacyc:ssRNAs in the cell. metacyc:3.1.26.3-RXN, no gene assigned.
- metacyc:protein-precursor ⇌ metacyc:mature-protein in the cell. metacyc:3.4.21.75-RXN, no gene assigned.
- metacyc:mitochondrial-intermediate-protein ⇌ metacyc:mature-protein + metacyc:Octapeptides in the cell. metacyc:3.4.24.59-RXN, no gene assigned.
- metacyc:CPD-787 ⇌ metacyc:CPD-786 in the cell. metacyc:RXN1K-87, no gene assigned.
- metacyc:MANNOSE-1P ⇌ metacyc:MANNOSE-6P in the cell. metacyc:PHOSMANMUT-RXN, no gene assigned.
- metacyc:CPD-12511 ⇌ metacyc:CPD-12513 in the cell. metacyc:RXN-11552, no gene assigned.
- metacyc:ETR-Quinones + metacyc:CPD-7524 → metacyc:ETR-Quinols + metacyc:CPD-7496 in the cell. metacyc:RXN-11357, no gene assigned.
- metacyc:C1 + metacyc:CPD-9646 → metacyc:UMP + metacyc:C5 in the cell. metacyc:PHOSNACMURPENTATRANS-RXN, no gene assigned.
- metacyc:CPD-650 → metacyc:CROTONYL-COA + metacyc:WATER in the cell. metacyc:3-HYDROXBUTYRYL-COA-DEHYDRATASE-RXN, no gene assigned.
- metacyc:CPD-14931 → metacyc:CPD-14932 + metacyc:WATER in the cell. metacyc:RXN-13908, no gene assigned.
- metacyc:N-5-PHOSPHORIBOSYL-ANTHRANILATE → metacyc:CARBOXYPHENYLAMINO-DEOXYRIBULOSE-P in the cell. metacyc:PRAISOM-RXN, no gene assigned.
- metacyc:CPD3DJ-11366 → metacyc:PHOSPHORYL-ETHANOLAMINE + metacyc:CPD-292 in the cell. metacyc:RXN3DJ-11230, no gene assigned.
- metacyc:4-hydroxybenzoate + metacyc:ALL-TRANS-HEPTAPRENYL-DIPHOSPHATE → metacyc:PPI + metacyc:CPD-9852 in the cell. metacyc:RXN-9222, no gene assigned.
- metacyc:CPD-5881 → metacyc:BIOPTERIN + metacyc:WATER in the cell. metacyc:RXN-7908, no gene assigned.
- metacyc:IS30-Insertion-Sequences ⇌ metacyc:IS30-with-Integrated-Transposon in the cell. metacyc:RXN0-5131, no gene assigned.
- metacyc:CPD-12932 → metacyc:CPD-12936 in the cell. metacyc:RXN-11999, no gene assigned.
- metacyc:23S-rRNA-uridine1911-1915-1917 → metacyc:23S-rRNA-pseudouridine1911-1915-1917 in the cell. metacyc:RXN-11837, no gene assigned.
- metacyc:1-CARBOXYVINYL-CARBOXYPHOSPHONATE → metacyc:CPD-11740 in the cell. metacyc:RXN-10827, no gene assigned.
- metacyc:GLUTAMATE-1-SEMIALDEHYDE ⇌ metacyc:5-AMINO-LEVULINATE in the cell. metacyc:GSAAMINOTRANS-RXN, no gene assigned.
- metacyc:CPD-8624 ⇌ metacyc:CPD-8625 in the cell. metacyc:PEPTIDYLPROLYL-ISOMERASE-RXN, no gene assigned.
- metacyc:CPD-804 → metacyc:PYRUVATE + metacyc:SUCC-S-ALD in the cell. metacyc:4-HYDROXY-2-KETOPIMELATE-LYSIS-RXN, no gene assigned.
- metacyc:CPD-649 → metacyc:PHOSPHORYL-ETHANOLAMINE + metacyc:PALMITALDEHYDE in the cell. metacyc:SPHINGANINE-1-PHOSPHATE-ALDOLASE-RXN, no gene assigned.
- metacyc:Reduced-Flavoproteins + metacyc:NICOTINE → metacyc:CPD-3186 + metacyc:Oxidized-Flavoproteins in the cell. metacyc:RXN66-61, no gene assigned.
- metacyc:CPD-3041 → metacyc:CPD-3061 in the cell. metacyc:RXN-3221, no gene assigned.
- metacyc:4-hydroxybenzoate + metacyc:SOLANESYL-PYROPHOSPHATE → metacyc:NONAPRENYL-4-HYDROXYBENZOATE + metacyc:PPI in the cell. metacyc:2.5.1.39-RXN, no gene assigned.
- metacyc:CPD-12258 + metacyc:CPD-9646 → metacyc:CPD-12303 + metacyc:UMP in the cell. metacyc:RXN-11347, no gene assigned.
- metacyc:CPD-676 → metacyc:CPD-8098 in the cell. metacyc:RXN-8336, no gene assigned.
- metacyc:PHTYOSPHINGOSINE-1-P → metacyc:PHOSPHORYL-ETHANOLAMINE + metacyc:CPD-14766 in the cell. metacyc:RXN-13729, no gene assigned.
- metacyc:2-AMINO-3-3-OXOPROP-2-ENYL-BUT-2-ENEDI → metacyc:QUINOLINATE + metacyc:WATER + metacyc:PROTON in the cell. metacyc:RXN-5721, no gene assigned.
- metacyc:3-HYDROXY-N6N6N6-TRIMETHYL-L-LYSINE → metacyc:GLY + metacyc:4-TRIMETHYLAMMONIOBUTANAL in the cell. metacyc:RXN-9896, no gene assigned.
- metacyc:4-hydroxybenzoate + metacyc:CPD-9610 → metacyc:CPD-9864 + metacyc:PPI in the cell. metacyc:RXN-9230, no gene assigned.
- metacyc:CPD-15 → metacyc:CL- + metacyc:124-TCB + metacyc:PROTON in the cell. metacyc:LINABSPON-RXN, no gene assigned.
- metacyc:RNASE-E-DEGRADATION-SUBSTRATE-MRNA → metacyc:ssRNAs in the cell. metacyc:3.1.26.12-RXN, no gene assigned.
- metacyc:RNASE-E-MRNA-PROCESSING-SUBSTRATE → metacyc:RNASE-E-PROCESSING-PRODUCT-MRNA + metacyc:ssRNAs in the cell. metacyc:RXN0-6521, no gene assigned.
- metacyc:9S-RRNA → metacyc:5S-rRNAs + 2 metacyc:ssRNAs in the cell. metacyc:RXN0-6522, no gene assigned.
- metacyc:All-tRNAs → metacyc:tRNA-Dihydrouridines in the cell. metacyc:RXN0-1281, no gene assigned.
- metacyc:CPD0-2354 → metacyc:tRNAs + metacyc:ssRNAs in the cell. metacyc:RXN0-6480, no gene assigned.
- metacyc:tRNA-uridine-38-40 → metacyc:tRNA-pseudouridine-38-40 in the cell. metacyc:TRNA-PSEUDOURIDINE-SYNTHASE-I-RXN, no gene assigned.
- metacyc:7-AMINOMETHYL-7-DEAZAGUANINE + metacyc:Guanine34-in-tRNAs → metacyc:tRNA-with-7-aminomethyl-7-deazaguanine + metacyc:GUANINE in the cell. metacyc:RXN0-1321, no gene assigned.
- metacyc:DNA-Cyclobuta-Dipyrimidines ⇌ metacyc:DNA-Adjacent-Pyrimidines in the cell. metacyc:DEOXYRIBODIPYRIMIDINE-PHOTOLYASE-RXN, no gene assigned.
- metacyc:CPD-8180 ⇌ metacyc:CPD-8534 in the cell. metacyc:RXN0-2621, no gene assigned.
- metacyc:DNA-with-Uracils ⇌ metacyc:URACIL + metacyc:AP-Site-Created in the cell. metacyc:RXN0-2584, no gene assigned.
- metacyc:Damaged-DNA-Pyrimidine ⇌ metacyc:DNA-containing-a-Apyrimidinic-Sites in the cell. metacyc:RXN0-2601, no gene assigned.
- metacyc:Proteins-with-incorrect-disulfides ⇌ metacyc:Proteins-with-correct-disulfides in the cell. metacyc:5.3.4.1-RXN, no gene assigned.
- metacyc:SUMO-propeptides ⇌ metacyc:SUMO-peptides in the cell. metacyc:3.4.22.68-RXN, no gene assigned.
- metacyc:Protein-Red-Disulfides ⇌ metacyc:Protein-Ox-Disulfides in the cell. metacyc:DISULFOXRED-RXN, no gene assigned.
- metacyc:Cytochromes-c ⇌ metacyc:Apocytochromes-c + metacyc:PROTOHEME in the cell. metacyc:HOLOCYTOCHROME-C-SYNTHASE-RXN, no gene assigned.
- metacyc:DNA-Segment-Placeholder ⇌ metacyc:DNA-Segment-in-Reverse-Orientations in the cell. metacyc:RXN0-5100, no gene assigned.
- metacyc:CPD0-2351 → metacyc:CPD0-2352 + metacyc:Nucleoside-Monophosphates in the cell. metacyc:RXN0-6479, no gene assigned.
- metacyc:CPD0-2352 → metacyc:CPD0-2353 + metacyc:ssRNAs in the cell. metacyc:3.1.26.5-RXN, no gene assigned.
- metacyc:CPD-9896 + metacyc:S-ADENOSYLMETHIONINE → metacyc:CPD-9898 + metacyc:ADENOSYL-HOMO-CYS + metacyc:PROTON in the cell. metacyc:RXN-9281, no gene assigned.
- metacyc:S-ADENOSYLMETHIONINE + metacyc:2-3-CARBOXY-3-AMINOPROPYL-L-HISTIDINE → metacyc:2-3-CARBOXY-3-METHYLAMMONIOPROPYL-L- + metacyc:PROTON + metacyc:ADENOSYL-HOMO-CYS in the cell. metacyc:RXN-11370, no gene assigned.
- metacyc:2-3-CARBOXY-3-METHYLAMMONIOPROPYL-L- + metacyc:S-ADENOSYLMETHIONINE → metacyc:3-carboxy-3-dimethylammonio-propyl-L-his + metacyc:PROTON + metacyc:ADENOSYL-HOMO-CYS in the cell. metacyc:RXN-11374, no gene assigned.
- metacyc:3-carboxy-3-dimethylammonio-propyl-L-his + metacyc:S-ADENOSYLMETHIONINE → metacyc:DIPHTINE + metacyc:ADENOSYL-HOMO-CYS + metacyc:PROTON in the cell. metacyc:RXN-11373, no gene assigned.
- metacyc:CPD-13031 → metacyc:PHENYLACETALDOXIME in the cell. metacyc:RXN-12065, no gene assigned.
- metacyc:PROTEIN-L-BETA-ISOASPARTATES + metacyc:S-ADENOSYLMETHIONINE → metacyc:PROTEIN-L-BETA-ISOSPARTATE-METHYL-ESTERS + metacyc:ADENOSYL-HOMO-CYS + metacyc:PROTON in the cell. metacyc:2.1.1.77-RXN, no gene assigned.
- metacyc:CHORISMATE ⇌ metacyc:PREPHENATE in the cell. metacyc:CHORISMATEMUT-RXN, no gene assigned.
- metacyc:Demethylated-methyl-acceptors + metacyc:S-ADENOSYLMETHIONINE → metacyc:ADENOSYL-HOMO-CYS + metacyc:Methylated-methyl-acceptors in the cell. metacyc:RXN-7605, no gene assigned.
- metacyc:POLYPEPTIDE ⇌ 2 metacyc:POLYPEPTIDE in the cell. metacyc:3.4.11.2-RXN, no gene assigned.
- metacyc:eEF-2-Histidines + metacyc:S-ADENOSYLMETHIONINE → metacyc:2-3-CARBOXY-3-AMINOPROPYL-L-HISTIDINE + metacyc:5-METHYLTHIOADENOSINE + metacyc:PROTON in the cell. metacyc:RXN-11371, no gene assigned.
- metacyc:Phospholipid-Olefinic-Fatty-Acids + metacyc:S-ADENOSYLMETHIONINE → metacyc:Phospholipid-Cyclopropane-Fatty-Acids + metacyc:ADENOSYL-HOMO-CYS + metacyc:PROTON in the cell. metacyc:2.1.1.79-RXN, no gene assigned.
- metacyc:2-PHOSPHO-4-CYTIDINE-5-DIPHOSPHO-2-C-MET → metacyc:CMP + metacyc:2C-METH-D-ERYTHRITOL-CYCLODIPHOSPHATE in the cell. metacyc:RXN0-302, no gene assigned.
- metacyc:CPD-13031 → metacyc:CPD-7268 in the cell. metacyc:RXN-12949, no gene assigned.
- metacyc:EPOXYSQUALENE → metacyc:CYCLOARTENOL in the cell. metacyc:CYCLOARTENOL-SYNTHASE-RXN, no gene assigned.
- metacyc:CYCLOARTENOL + metacyc:S-ADENOSYLMETHIONINE → metacyc:CPD-696 + metacyc:ADENOSYL-HOMO-CYS + metacyc:PROTON in the cell. metacyc:RXN-4021, no gene assigned.
- metacyc:S-ADENOSYLMETHIONINE + metacyc:CAFFEOYL-COA → metacyc:ADENOSYL-HOMO-CYS + metacyc:FERULOYL-COA + metacyc:PROTON in the cell. metacyc:CAFFEOYL-COA-O-METHYLTRANSFERASE-RXN, no gene assigned.
- metacyc:S-ADENOSYLMETHIONINE + metacyc:OCTAPRENYL-METHYL-OH-METHOXY-BENZQ → metacyc:ADENOSYL-HOMO-CYS + metacyc:CPD-9956 + metacyc:PROTON in the cell. metacyc:DHHB-METHYLTRANSFER-RXN, no gene assigned.
- metacyc:CPD0-2350 → metacyc:CPD0-2350 + metacyc:CPD0-2352 in the cell. metacyc:RXN0-6485, no gene assigned.
- metacyc:CPD0-2350 → metacyc:Pre-tRNA-3-prime-half-molecules + metacyc:tRNA-Introns + metacyc:Pre-tRNA-5-prime-half-molecules in the cell. metacyc:3.1.27.9-RXN, no gene assigned.
- metacyc:Pre-tRNA-5-prime-half-molecules + metacyc:Pre-tRNA-3-prime-half-molecules + metacyc:ATP → metacyc:2-phospho-ligated-tRNA + metacyc:PPI + metacyc:AMP in the cell. metacyc:RXN-12056, no gene assigned.
- metacyc:CPD0-2350 → metacyc:CPD0-2350 + metacyc:CPD0-2351 in the cell. metacyc:RXN0-6478, no gene assigned.
- metacyc:ATP + metacyc:2-DEHYDRO-3-DEOXY-D-GLUCONATE → metacyc:ADP + metacyc:PROTON + metacyc:2-KETO-3-DEOXY-6-P-GLUCONATE in the cell. metacyc:DEOXYGLUCONOKIN-RXN, no gene assigned.
- metacyc:CPD-9870 + metacyc:S-ADENOSYLMETHIONINE → metacyc:CPD-9872 + metacyc:PROTON + metacyc:ADENOSYL-HOMO-CYS in the cell. metacyc:RXN-9242, no gene assigned.
- metacyc:G3P ⇌ metacyc:2-PG in the cell. metacyc:3PGAREARR-RXN, no gene assigned.
- metacyc:CPD-694 + metacyc:ATP → metacyc:CPD-690 + metacyc:P3I in the cell. metacyc:R344-RXN, no gene assigned.
- metacyc:MG-PROTOPORPHYRIN + metacyc:S-ADENOSYLMETHIONINE → metacyc:MG-PROTOPORPHYRIN-MONOMETHYL-ESTER + metacyc:ADENOSYL-HOMO-CYS in the cell. metacyc:RXN-MG-PROTOPORPHYRIN-METHYLESTER-SYN, no gene assigned.
- metacyc:S-ADENOSYLMETHIONINE → metacyc:PROTON + metacyc:5-METHYLTHIOADENOSINE + metacyc:CPD-68 in the cell. metacyc:4.4.1.14-RXN, no gene assigned.
- metacyc:ATP + metacyc:CPD-497 → metacyc:ADP + metacyc:PSEUDOURIDINE-5-P + metacyc:PROTON in the cell. metacyc:PSEUDOURIDINE-KINASE-RXN, no gene assigned.
- metacyc:ATP + metacyc:D-XYLULOSE → metacyc:ADP + metacyc:XYLULOSE-5-PHOSPHATE + metacyc:PROTON in the cell. metacyc:XYLULOKIN-RXN, no gene assigned.
- metacyc:ATP + metacyc:DADP → metacyc:ADP + metacyc:DATP in the cell. metacyc:DADPKIN-RXN, no gene assigned.
- metacyc:CHORISMATE ⇌ metacyc:ISOCHORISMATE in the cell. metacyc:ISOCHORSYN-RXN, no gene assigned.
- metacyc:CPD-9038 + metacyc:S-ADENOSYLMETHIONINE → metacyc:DIHYDROSIROHYDROCHLORIN + metacyc:ADENOSYL-HOMO-CYS in the cell. metacyc:RXN-8675, no gene assigned.
- metacyc:1-PHOSPHATIDYL-1D-MYO-INOSITOL-5-PHOSPHA + metacyc:ATP → metacyc:PHOSPHATIDYL-MYO-INOSITOL-45-BISPHOSPHA + metacyc:PROTON + metacyc:ADP in the cell. metacyc:2.7.1.149-RXN, no gene assigned.
- metacyc:PYRIDOXINE + metacyc:ATP → metacyc:PYRIDOXINE-5P + metacyc:PROTON + metacyc:ADP in the cell. metacyc:PNKIN-RXN, no gene assigned.
- metacyc:S-ADENOSYLMETHIONINE + metacyc:2-OCTAPRENYL-6-HYDROXYPHENOL → metacyc:ADENOSYL-HOMO-CYS + metacyc:2-OCTAPRENYL-6-METHOXYPHENOL + metacyc:PROTON in the cell. metacyc:2-OCTAPRENYL-6-OHPHENOL-METHY-RXN, no gene assigned.
- metacyc:HIS → metacyc:PROTON + metacyc:UROCANATE + metacyc:AMMONIA in the cell. metacyc:HISTIDINE-AMMONIA-LYASE-RXN, no gene assigned.
- metacyc:ATP + metacyc:5-PHOSPHORIBOSYL-N-FORMYLGLYCINEAMIDINE → metacyc:PROTON + metacyc:Pi + metacyc:5-PHOSPHORIBOSYL-5-AMINOIMIDAZOLE + metacyc:ADP in the cell. metacyc:AIRS-RXN, no gene assigned.
- metacyc:DCMP + metacyc:ATP → metacyc:DCDP + metacyc:ADP in the cell. metacyc:RXN-7913, no gene assigned.
- metacyc:OCTAPRENYL-METHOXY-BENZOQUINONE + metacyc:S-ADENOSYLMETHIONINE → metacyc:OCTAPRENYL-METHYL-METHOXY-BENZQ + metacyc:PROTON + metacyc:ADENOSYL-HOMO-CYS in the cell. metacyc:2-OCTAPRENYL-METHOXY-BENZOQ-METH-RXN, no gene assigned.
- metacyc:PLASTOQUINONE + metacyc:CPD-13171 → metacyc:PLASTOQUINOL-1 + metacyc:CPD-7535 in the cell. metacyc:RXN-12244, no gene assigned.
- metacyc:TusE-S-sulfanylcysteine + metacyc:ATP + metacyc:tRNA-uridine34 → metacyc:TusE-L-cysteine + metacyc:PPI + metacyc:AMP + metacyc:tRNA-2-thiouridine34 in the cell. metacyc:RXN0-2023, no gene assigned.
- metacyc:S-ADENOSYLMETHIONINE + metacyc:CPD-405 → metacyc:CPD-160 + metacyc:ADENOSYL-HOMO-CYS + metacyc:PROTON in the cell. metacyc:2.1.1.71-RXN, no gene assigned.
- metacyc:CPD-160 + metacyc:S-ADENOSYLMETHIONINE → metacyc:PHOSPHATIDYLCHOLINE + metacyc:ADENOSYL-HOMO-CYS + metacyc:PROTON in the cell. metacyc:RXN4FS-2, no gene assigned.
- metacyc:COBINAMIDE + metacyc:ATP → metacyc:P3I + metacyc:ADENOSYLCOBINAMIDE in the cell. metacyc:BTUR2-RXN, no gene assigned.
- metacyc:ACYL-COA + metacyc:OXYGEN-MOLECULE → metacyc:HYDROGEN-PEROXIDE + metacyc:TRANS-D2-ENOYL-COA in the cell. metacyc:ACYL-COA-OXIDASE-RXN, no gene assigned.
- metacyc:ATP + metacyc:B-ALANINE + metacyc:L-PANTOATE → metacyc:PROTON + metacyc:PPI + metacyc:PANTOTHENATE + metacyc:AMP in the cell. metacyc:PANTOATE-BETA-ALANINE-LIG-RXN, no gene assigned.
- metacyc:S-ADENOSYLMETHIONINE + metacyc:5-HYDROXY-CONIFERALDEHYDE → metacyc:ADENOSYL-HOMO-CYS + metacyc:SINAPALDEHYDE + metacyc:PROTON in the cell. metacyc:RXN-1143, no gene assigned.
- metacyc:cis-5-enoyl-CoA + metacyc:OXYGEN-MOLECULE → metacyc:HYDROGEN-PEROXIDE + metacyc:trans-2-cis-5-dienoyl-CoA in the cell. metacyc:RXN-12518, no gene assigned.
- metacyc:EIF5A-LYSINE + metacyc:N-4-aminobutylidene-enzyme-lysine ⇌ metacyc:N-4-aminobutylidene-eIF5A-lysine + metacyc:Protein-L-lysine in the cell. metacyc:RXN-13416, no gene assigned.
- metacyc:L-1-phosphatidyl-inositols + metacyc:ATP → metacyc:CPD-177 + metacyc:PROTON + metacyc:ADP in the cell. metacyc:1-PHOSPHATIDYLINOSITOL-3-KINASE-RXN, no gene assigned.
- metacyc:OXYGEN-MOLECULE + metacyc:CPD-7953 → metacyc:CPD-12935 + metacyc:PRENAL in the cell. metacyc:RXN-11989, no gene assigned.
- metacyc:Reduced-Flavoproteins + metacyc:ACETONE + metacyc:OXYGEN-MOLECULE → metacyc:WATER + metacyc:Oxidized-Flavoproteins + metacyc:ACETOL in the cell. metacyc:RXN-8630, no gene assigned.
- metacyc:ATP + metacyc:BETA-D-FRUCTOSE → metacyc:ADP + metacyc:FRUCTOSE-6P + metacyc:PROTON in the cell. metacyc:FRUCTOKINASE-RXN, no gene assigned.
- metacyc:S-ADENOSYLMETHIONINE + metacyc:CPD-12117 → metacyc:ADENOSYL-HOMO-CYS + metacyc:PROTON + metacyc:CPD-12125 in the cell. metacyc:RXN-9191, no gene assigned.
- metacyc:CPD-676 + metacyc:S-ADENOSYLMETHIONINE → metacyc:FERULIC-ACID + metacyc:PROTON + metacyc:ADENOSYL-HOMO-CYS in the cell. metacyc:RXN-1104, no gene assigned.
- metacyc:PYRIDOXAL + metacyc:ATP → metacyc:PYRIDOXAL_PHOSPHATE + metacyc:ADP + metacyc:PROTON in the cell. metacyc:PYRIDOXKIN-RXN, no gene assigned.
- metacyc:ATP + metacyc:3-Prime-Phosphate-Terminated-RNAs → metacyc:AMP + metacyc:Cyclic-Phosphate-Terminated-RNAs + metacyc:PPI in the cell. metacyc:RNA-3-PHOSPHATE-CYCLASE-RXN, no gene assigned.
- metacyc:S-ADENOSYLMETHIONINE + metacyc:tRNA-Containing-5AminoMe-2-ThioUrdines → metacyc:ADENOSYL-HOMO-CYS + metacyc:PROTON + metacyc:tRNA-Containing-5MeAminoMe-2-ThioU in the cell. metacyc:RXN0-5144, no gene assigned.
- metacyc:Reduced-Flavoproteins + metacyc:CPD-9446 + metacyc:OXYGEN-MOLECULE → metacyc:WATER + metacyc:Oxidized-Flavoproteins + metacyc:MANNOSE in the cell. metacyc:RXN-13064, no gene assigned.
- metacyc:Reduced-Rubredoxins + metacyc:OXYGEN-MOLECULE + metacyc:CPD-148 → metacyc:Oxidized-Rubredoxins + metacyc:WATER + metacyc:OCTANOL in the cell. metacyc:ALKANE-1-MONOOXYGENASE-RXN, no gene assigned.
- 2 metacyc:Cytochromes-C-Oxidized + metacyc:CPD-330 → 2 metacyc:Cytochromes-C-Reduced + metacyc:ASCORBATE + 2 metacyc:PROTON in the cell. metacyc:GALACTONOLACTONE-DEHYDROGENASE-RXN, no gene assigned.
- metacyc:Nonmethylated-Ribosomal-Protein-L11s + metacyc:S-ADENOSYLMETHIONINE → metacyc:ADENOSYL-HOMO-CYS + metacyc:Methylated-Ribosomal-Protein-L11s in the cell. metacyc:RXN0-5419, no gene assigned.